Left side:
- a long-chain 2,3-saturated fatty acyl-CoA [long-chain 3-substituted propanoyl-CoA(4−)]: CHEBI:83721; formula C24H35N7O17P3SR, charge -4; SMILES *CCC(=O)SCCNC(=O)CCNC(=O)[C@H](O)C(C)(C)COP(=O)([O-])OP(=O)([O-])OC[C@H]1O[C@@H](n2cnc3c(N)ncnc32)[C@H](O)[C@@H]1OP(=O)([O-])[O-]
- O2 [dioxygen]: CHEBI:15379; formula O2, charge 0; SMILES O=O
Right side:
- a long-chain (2E)-enoyl-CoA [long-chain 2,3-trans-enoyl CoA(4−)]: CHEBI:83727; formula C24H33N7O17P3SR, charge -4; SMILES */C=C/C(=O)SCCNC(=O)CCNC(=O)[C@H](O)C(C)(C)COP(=O)([O-])OP(=O)([O-])OC[C@H]1O[C@@H](n2cnc3c(N)ncnc32)[C@H](O)[C@@H]1OP(=O)([O-])[O-]
- H2O2 [hydrogen peroxide]: CHEBI:16240; formula H2O2, charge 0; SMILES OO
Reaction SMILES (left to right): *CCC(=O)SCCNC(=O)CCNC(=O)[C@H](O)C(C)(C)COP(=O)([O-])OP(=O)([O-])OC[C@H]1O[C@@H](N2C=NC3=C2N=CN=C3N)[C@H](O)[C@@H]1OP(=O)([O-])[O-].O=O>>*/C=C/C(=O)SCCNC(=O)CCNC(=O)[C@H](O)C(C)(C)COP(=O)([O-])OP(=O)([O-])OC[C@H]1O[C@@H](N2C=NC3=C2N=CN=C3N)[C@H](O)[C@@H]1OP(=O)([O-])[O-].[H]OO[H]
Status: approved, chemically balanced.

Enzymes curated in Swiss-Prot (7 proteins, 7 organisms):
- Homo sapiens (Human): ACOX1, Peroxisomal acyl-coenzyme A oxidase 1 (Q15067; physiological direction left-to-right; experimental; PMID:17458872, PMID:17603022, PMID:20195242, PMID:7876265)
- Phascolarctos cinereus (Koala): ACOX1, Peroxisomal acyl-coenzyme A oxidase 1 (Q8HYL8; physiological direction left-to-right; experimental; PMID:12758125)
- Rattus norvegicus (Rat): Acox1, Peroxisomal acyl-coenzyme A oxidase 1 (P07872; physiological direction left-to-right; experimental; PMID:7503725)
- Bos taurus (Bovine): ACOX1, Peroxisomal acyl-coenzyme A oxidase 1 (Q3SZP5; physiological direction left-to-right; by similarity)
- Cavia porcellus (Guinea pig): ACOX1, Peroxisomal acyl-coenzyme A oxidase 1 (Q9Z1N0; physiological direction left-to-right; by similarity)
- Mus musculus (Mouse): Acox1, Peroxisomal acyl-coenzyme A oxidase 1 (Q9R0H0; physiological direction left-to-right; curator inference; PMID:20195242)
- Pongo abelii (Sumatran orangutan) (Pongo pygmaeus abelii): ACOX1, Peroxisomal acyl-coenzyme A oxidase 1 (Q5RC19; physiological direction left-to-right; by similarity)

These participants make up RHEA:78851: a long-chain 2,3-saturated fatty acyl-CoA + O2 = a long-chain (2E)-enoyl-CoA + H2O2
Gene Ontology function: GO:0120524 long-chain fatty acyl-CoA oxidase activity
Comment: Parent reaction
Specific form of: a 2,3-saturated acyl-CoA + O2 = a (2E)-enoyl-CoA + H2O2 (RHEA:38959)
General form of 24 reaction(s):
- octadecanoyl-CoA + O2 = (2E)-octadecenoyl-CoA + H2O2 (RHEA:38971)
- hexadecanoyl-CoA + O2 = (2E)-hexadecenoyl-CoA + H2O2 (RHEA:40167)
- tetradecanoyl-CoA + O2 = (2E)-tetradecenoyl-CoA + H2O2 (RHEA:40183)
- (5Z,8Z,11Z,14Z,17Z)-eicosapentaenoyl-CoA + O2 = (2E,5Z,8Z,11Z,14Z,17Z)-eicosahexaenoyl-CoA + H2O2 (RHEA:69643)
- docosanoyl-CoA + O2 = (2E)-docosenoyl-CoA + H2O2 (RHEA:78571)
- eicosanoyl-CoA + O2 = (2E)-eicosenoyl-CoA + H2O2 (RHEA:78587)
- (13Z)-docosenoyl-CoA + O2 = (2E,13Z)-docosadienoyl-CoA + H2O2 (RHEA:83059)
- (4Z,7Z,10Z,13Z,16Z,19Z)-docosahexaenoyl-CoA + O2 = (2E,4Z,7Z,10Z,13Z,16Z,19Z)-docosaheptaenoyl-CoA + H2O2 (RHEA:84211)
- (6Z,9Z,12Z,15Z)-octadecatetraenoyl-CoA + O2 = (2E,6Z,9Z,12Z,15Z)-octadecapentaenoyl-CoA + H2O2 (RHEA:84723)
- (4Z,7Z,10Z,13Z)-hexadecatetraenoyl-CoA + O2 = (2E,4Z,7Z,10Z,13Z)-hexadecapentaenoyl-CoA + H2O2 (RHEA:84727)
- (5Z,8Z,11Z)-tetradecatrienoyl-CoA + O2 = (2E,5Z,8Z,11Z)-tetradecatetraenoyl-CoA + H2O2 (RHEA:84731)
- (4Z,7Z,10Z,13Z,16Z)-docosapentaenoyl-CoA + O2 = (2E,4Z,7Z,10Z,13Z,16Z)-docosahexaenoyl-CoA + H2O2 (RHEA:84735)
- (5Z,8Z,11Z,14Z)-eicosatetraenoyl-CoA + O2 = (2E,5Z,8Z,11Z,14Z)-eicosatetraenoyl-CoA + H2O2 (RHEA:84859)
- (6Z,9Z,12Z)-octadecatrienoyl-CoA + O2 = (2E,6Z,9Z,12Z)-octadecatetraenoyl-CoA + H2O2 (RHEA:84907)
- (4Z,7Z,10Z)-hexadecatrienoyl-CoA + O2 = (2E,4Z,7Z,10Z)-hexadecatetraenoyl-CoA + H2O2 (RHEA:84911)
- (11Z)-docosenoyl-CoA(4-) + O2 = (2E,11Z)-docosadienoyl-CoA + H2O2 (RHEA:86107)
- (11Z)-eicosenoyl-CoA + O2 = (2E,11Z)-eicosadienoyl-CoA + H2O2 (RHEA:86155)
- (9Z)-octadecenoyl-CoA + O2 = (2E,9Z)-octadecadienoyl-CoA + H2O2 (RHEA:86167)
- (7Z)-hexadecenoyl-CoA + O2 = (2E,7Z)-hexadecadienoyl-CoA + H2O2 (RHEA:86487)
- (5Z)-tetradecenoyl-CoA + O2 = (2E,5Z)-tetradecadienoyl-CoA + H2O2 (RHEA:86591)
- (9Z)-eicosenoyl-CoA + O2 = (2E,9Z)-eicosadienoyl-CoA + H2O2 (RHEA:87099)
- (7Z)-octadecenoyl-CoA + O2 = (2E,7Z)-octadecadienoyl-CoA + H2O2 (RHEA:87103)
- (5Z)-hexadecenoyl-CoA + O2 = (2E,5Z)-hexadecadienoyl-CoA + H2O2 (RHEA:87107)
- (7Z,10Z,13Z,16Z,19Z)-docosapentaenoyl-CoA + O2 = (2E,7Z,10Z,13Z,16Z,19Z)-docosahexaenoyl-CoA + H2O2 (RHEA:87351)
